OR2Z1
Organism: Homo sapiens
Identifier: Q8NG97
Protein name: Olfactory receptor 2Z1

Regulation collected from pathway and interaction resources:
1. E2F4 (Transcription factor E2F4) regulates transcription of OR2Z1 [HTRIdb; PMID 17531812]

Intercellular roles and location: cell surface, plasma membrane, receptor, transmembrane